SynGO synapse annotation of Oprd1
GO-CAM causal activity model. Organism: Rattus norvegicus.
Rationale: The paper describes the subcellular localization of delta-type opioid receptors in the axon terminals of the cervical spinal cord. Figure 3 and 5a shows that in axon terminals, immunoreactivity is localized to the membranes and lumen of dense-core vesicles (Fig. 3) at the peripheral portion of the axon terminal, away from the synaptic specialization. Figure 3A shows labelling at segments of the axonal plasma membrane. Figure 3B and 5a show an axon terminal with immunoreactivity located along the dcv and a segment of the plasma membrane. The paper reports that in axon terminals, immunoperoxidase could also be localized to membranes of numerous small clear vesicles. 2/7/2017 Pim - Based on the known transmembrane topology of the protein, the "integral component of ... membrane" term was chosen.. Experimental description: 'For light and electron microscopy, adult male Sprague-Dawley rats (200&300 gm) were deeply anesthetized with sodium pentobarbital (50 mg/kg i.p.) and perfused through the ascending aorta with 50 ml of 3.75% acrolein...'

Annotated activities:
1. activity of Oprd1 [electron microscopy, immunodetection assay: PMID 7666182]
   occurs in: presynaptic membrane (part of spinal cord) [PMID 7666182]

Gene products: Oprd1